UDP-L-arabinose biosynthesis in Oryza sativa subsp. japonica (Rice)

Class: Nucleotide-sugar biosynthesis

Sub-pathway: UDP-L-arabinose from UDP-alpha-D-xylose
Step 1 of 1: Probable UDP-arabinose 4-epimerase 1, gene UEL-1 (Os07g0139400), UniProt Q8H930, EC 5.1.3.5
  UDP-beta-L-arabinopyranose = UDP-alpha-D-xylose [RHEA:11320]
  Cofactors: NAD(+)
  Location: Golgi apparatus, Golgi stack membrane; Single-pass type II membrane protein
Step 1 of 1: Probable UDP-arabinose 4-epimerase 2, gene UEL-2 (Os04g0618200), UniProt Q8H0B6, EC 5.1.3.5
  UDP-beta-L-arabinopyranose = UDP-alpha-D-xylose [RHEA:11320]
  Cofactors: NAD(+)
  Location: Golgi apparatus, Golgi stack membrane; Single-pass type II membrane protein
Step 1 of 1: Probable UDP-arabinose 4-epimerase 3, gene UEL-3 (Os08g0129700), UniProt Q8H0B2, EC 5.1.3.5
  UDP-beta-L-arabinopyranose = UDP-alpha-D-xylose [RHEA:11320]
  Cofactors: NAD(+)
  Location: Golgi apparatus, Golgi stack membrane; Single-pass type II membrane protein
